# LTF
Organism: Homo sapiens
Protein name: Lactotransferrin

Receptors in cell-cell communication lists:
1. LRP1 (Prolow-density lipoprotein receptor-related protein 1): listed by Baccin 2019 (via LIANA), CellTalkDB, ConnectomeDB2025, EMBRACE (via LIANA), LIANA consensus, LRdb, NicheNet v1, NicheNet v2, OmniPath ligrecextra, Ramilowski 2015, connectomeDB2020, iTALK; secreted ligand; inferred from the human pair; literature supported; stimulation; PMID 15178744, 1464627
2. LRP11 (Low-density lipoprotein receptor-related protein 11): listed by Baccin 2019 (via LIANA), ConnectomeDB2025, EMBRACE (via LIANA), HPMR (via LIANA), LIANA consensus, LRdb, NicheNet v1, NicheNet v2, OmniPath ligrecextra, Ramilowski 2015, connectomeDB2020, iTALK; secreted ligand; inferred from the human pair; literature supported; stimulation; PMID 1464627, 14596620
3. TFRC (Transferrin receptor protein 1): listed by CellTalkDB, EMBRACE (via LIANA), LRdb, NicheNet v2, OmniPath ligrecextra, Ramilowski 2015, iTALK; putative; PMID 32196115
4. GP9 (Platelet glycoprotein IX): listed by EMBRACE (via LIANA), LRdb, OmniPath ligrecextra, Ramilowski 2015, iTALK; putative
5. GPR162 (Probable G protein-coupled receptor 162): listed by EMBRACE (via LIANA), LRdb, OmniPath ligrecextra, Ramilowski 2015, iTALK; putative
6. IGDCC4 (Immunoglobulin superfamily DCC subclass member 4): listed by Cellinker (via LIANA), ICELLNET v2, LIANA consensus, NicheNet v2; PMID 32822567
7. AGER (Advanced glycation end product-specific receptor): listed by Cellinker (via LIANA), LIANA consensus, NicheNet v2
8. BOC (Brother of CDO): listed by Cellinker (via LIANA), LIANA consensus, NicheNet v2
9. BTN3A2 (Butyrophilin subfamily 3 member A2): listed by Cellinker (via LIANA), LIANA consensus, NicheNet v2
10. IL1RL1 (Interleukin-1 receptor-like 1): listed by Cellinker (via LIANA), LIANA consensus, NicheNet v2
11. TNFRSF11B (Tumor necrosis factor receptor superfamily member 11B): listed by Cellinker (via LIANA), LIANA consensus, NicheNet v2
12. TREML2 (Trem-like transcript 2 protein): listed by Cellinker (via LIANA), LIANA consensus, NicheNet v2
13. BTN3A3 (Butyrophilin subfamily 3 member A3): listed by Cellinker (via LIANA), NicheNet v2
14. DCC (Netrin receptor DCC): listed by ICELLNET v2; PMID 32822567
15. IGDCC3 (Immunoglobulin superfamily DCC subclass member 3): listed by ICELLNET v2; PMID 32822567
16. IL6R (Interleukin-6 receptor subunit alpha): listed by ICELLNET v2; Cytokine; PMID 32822567
17. ISLR2 (Immunoglobulin superfamily containing leucine-rich repeat protein 2): listed by ICELLNET v2; Growth factor: Insulin family; PMID 32822567
18. LRP2 (Low-density lipoprotein receptor-related protein 2): listed by ConnectomeDB2025; inferred from the human pair; PMID 1464627
19. MICA (MHC class I polypeptide-related sequence A): listed by Cellinker (via LIANA)
20. NEO1 (Neogenin): listed by ICELLNET v2; PMID 32822567
21. NTRK1 (High affinity nerve growth factor receptor): listed by NicheNet v1; predicted
22. PRTG (Protogenin): listed by ICELLNET v2; PMID 32822567